ArgR regulon
Propionibacterium acnes KPA171202, RegPrecise 3

Biological process: Arginine biosynthesis
Effector: Arginine
Regulator family: ArgR
Regulator locus tag: PPA0586, PPA1405
Regulog: ArgR - Frankineae/Propionibacterineae/Pseudonocardiaceae
Regulator type: Transcription factor
Size: 6 genes in 2 operons
Method: comparative genomics reconstruction; positions are relative to the first gene's start codon

Regulated operons:
Operon argG
  Site: CTGCATATATATGCGC at -20 (score 4.7)
  argG (PPA2201): Argininosuccinate synthase (EC 6.3.4.5)
Operon argC-argJ-argB-argD-argH
  Site: GTGTATAAATATGCAC at 59 (score 5.2)
  argC (PPA1350): N-acetyl-gamma-glutamyl-phosphate reductase (EC 1.2.1.38)
  argJ (PPA1349): Glutamate N-acetyltransferase (EC 2.3.1.35) / N-acetylglutamate synthase (EC 2.3.1.1)
  argB (PPA1348): Acetylglutamate kinase (EC 2.7.2.8)
  argD (PPA1347): Acetylornithine aminotransferase (EC 2.6.1.11)
  argH (PPA1346): Argininosuccinate lyase (EC 4.3.2.1)
